One subsystem of Recon3D, a genome-scale metabolic model of Homo sapiens: 12 reactions.

1. Binding of betaglucans with taurodeoxycholate in the intestinal lumen, reducing serum cholsterol levels.
   Beta-glucans + Taurodeoxycholate -> Beta glucan-taurodeoxycholic acid complex  (extracellular space)

2. Binding of guar gums with deoxyxholic acid in the intestinal lumen, reducing serum cholsterol levels.
   Deoxycholate + Gums -> Guar gum-deoxyxholic acid complex  (extracellular space)

3. Binding of guar gums with glycocholate in the intestinal lumen, reducing serum cholsterol levels.
   Glycocholate + Gums -> Guar gum-glycocholate complex  (extracellular space)

4. Binding of guar gums with taurocholate in the intestinal lumen, reducing serum cholsterol levels.
   Gums + Taurocholic acid -> Guar gum-taurocholic acid complex  (extracellular space)

5. Binding of pectins with glycocholate in the intestinal lumen, reducing serum cholsterol levels.
   Glycocholate + H+ + Pectins -> Pectin-glycocholate complex  (extracellular space)

6. Binding of psyllium with glycocholate in the intestinal lumen, reducing serum cholsterol levels.
   Glycocholate + Psyllium -> Psillium-glycocholic acid complex  (extracellular space)

7. Binding of betaglucans with glycocholate in the intestinal lumen, reducing serum cholsterol levels.
   Beta-glucans + Glycocholate -> Beta glucan-glycocholate complex  (extracellular space)

8. Binding of betaglucans with taurocholate in the intestinal lumen, reducing serum cholsterol levels.
   Beta-glucans + Taurocholic acid -> Beta glucan-taurocholic acid complex  (extracellular space)

9. Binding of pectins with deoxycholic acid in the intestinal lumen, reducing serum cholsterol levels.
   Deoxycholate + H+ + Pectins -> Pectin-deoxycholic acid complex  (extracellular space)

10. Binding of pectins with taurocholate in the intestinal lumen, reducing serum cholsterol levels.
   H+ + Pectins + Taurocholic acid -> Pectin-taurocholic acid complex  (extracellular space)

11. Binding of psyllium with taurocholate in the intestinal lumen, reducing serum cholsterol levels.
   Psyllium + Taurocholic acid -> Psyllium-taurocholic acid complex  (extracellular space)

12. Binding of psyllium with taurodeoxycholate in the intestinal lumen, reducing serum cholsterol levels.
   Psyllium + Taurodeoxycholate -> Psyllium-taurodeoxycholic acid complex  (extracellular space)

Subsystem: Dietary fiber binding